TAF15 (Homo sapiens): relations recorded in Comparative Toxicogenomics Database
Gene-to-gene relations here were derived automatically, often by joining two papers through a shared chemical. They need not mean that one gene acts on the other.

TAF15 has its state changed by OGA.
TAF15 is affected by (-)-demecolcine [PMID 23649840]; 2,3,7,8-tetrachlorodibenzodioxine [PMID 21570461, 22298810, 26377647]; 4,4'-sulfonyldiphenol [PMID 31945527]; Arsenic [PMID 25304211]; Bisphenol B [PMID 34186270]; Delta(9)-tetrahydrocannabinol [PMID 26504004]; FR900359 [PMID 37730182]; Resveratrol [PMID 23557933]; Vincristine [PMID 23649840]; Zinc deficiency [PMID 16979875]; aflatoxin B1 [PMID 21632981]; all-trans-retinoic acid [PMID 15498508]; aristolochic acid A [PMID 33212167]; benzo[a]pyrene [PMID 24464499, 30157460]; benzo[a]pyrene diol epoxide I [PMID 20018196]; benzo[e]pyrene [PMID 30157460]; bisphenol A [PMID 29275510, 31601247, 33221593, 34186270]; cadmium dichloride [PMID 24527689]; caffeine [PMID 35688186]; chloropicrin [PMID 26352163]; cisplatin [PMID 27594783]; cobalt dichloride [PMID 19376846]; coumarin [PMID 35688186]; cyclosporin A [PMID 22147139]; dicrotophos [PMID 28302478].
TAF15 is affected by enzyme inhibitor [PMID 23301498]; folic acid [PMID 21867686]; graphene oxide [PMID 33219560]; ivermectin [PMID 32959892]; kojic acid [PMID 16595896]; leflunomide [PMID 28988120]; menadione [PMID 20044591]; methapyrilene [PMID 30157460]; methylmercury chloride [PMID 23103053, 23179753, 28001369]; methylparaben [PMID 31745603]; ozone [PMID 35430440]; paracetamol [PMID 21420995, 26690555]; phorbol 13-acetate 12-myristate [PMID 16979875]; ribonucleotide; tamibarotene [PMID 15498508]; valproic acid [PMID 25979313].